Pathway figure: Type 2 Diabetes Mellitus (T2DM) and Carbohydrate Metabolism in Relation to T2DM from Endocrinology, Neurophysiology, Molecular Biology, and Biochemistry Perspectives
Paper: Type 2 Diabetes Mellitus (T2DM) and Carbohydrate Metabolism in Relation to T2DM from Endocrinology, Neurophysiology, Molecular Biology, and Biochemistry Perspectives. Hilla Mills, et al. Evid Based Complement Alternat Med. 2022;2022:1708769. PMC9381199, F1
Candidate Mus musculus genes, from OCR of the figure and alias matching: gs, Gs, ac

Caption: The purinergic receptors' role in governing the secretion of insulin and the survival of β-cells. The GLUT2 facilitates the entrance of glucose. Glycolysis yields ATP. The ATP produced is used to close up the ATP-sensitive channel, KATP. The KATP channel is made up of 4 (four) Kir6.2 and SUR1 subunits. When the KATP closes, the cell membrane potential depolarises and this leads to the opening of the voltage-gated L-type Ca2+ channels, generating Ca2+ action-potentials. An increase in the cellular Ca2+ triggers ATP-insulin-containing secretory vesicles exocytosis. Parasympathetic and sympathetic nerves may also release ATP. Membrane depolarisation and Ca2+/Na+ influx are facilitated by P2X receptors. P2Y receptors elevate cellular Ca2+ and “turn on” protein kinase C (PKC) pathways. Also, other P2Y and adenosine receptors affect the cAMP pathway and possibly Epac signalling. High adenosine concentrations are a “force” that coerces adenosine translocation into the β-cell, thus exerting metabolic effects.
